Caption: The underlying metabolic pathway of the pH drop in E. gracilis aquatic environment. The solid line represents a one-step chemical reaction, and the dotted line represents a multi-step chemical reaction. Red words represent acidic metabolites secretion
Paper: Microalgal photoautotrophic growth induces pH decrease in the aquatic environment by acidic metabolites secretion. Mingcan Wu, et al. Biotechnol Biofuels Bioprod. 2022;15:115. PMC9608927, F7
Pathway figure: Microalgal photoautotrophic growth induces pH decrease in the aquatic environment by acidic metabolites secretion
